Reaction: (2E,6E)-farnesyl-diphosphate diphosphate-lyase [(3S,6E)-nerolidol-forming]
KEGG reaction R08374

Equation
trans,trans-Farnesyl diphosphate + H2O <=> Nerolidol + Diphosphate

Compounds
H2O (C00001, H2O)
Diphosphate (C00013, H4P2O7)
trans,trans-Farnesyl diphosphate (C00448, C15H28O7P2)
Nerolidol (C09704, C15H26O)

Substrate-product pairs
trans,trans-Farnesyl diphosphate / Nerolidol (RC01821)

Pathways
Sesquiterpenoid and triterpenoid biosynthesis (map00909)
Metabolic pathways (map01100)

Enzymes
(3S,6E)-nerolidol synthase (EC 4.2.3.48)

Orthologs
(3S,6E)-nerolidol synthase (NES1, K14175)

Comment
multi-step reaction

Cross-references
RHEA: 27533
